Caption: In this model, a healthy cell that has endured some type of damage (e.g. UV-induced mutations) will initially, and likely simultaneously, respond by inducing toxin-antitoxin (TA) systems (e.g. MazEF) and repair mechanisms (the SOS response). The Cid and Lrg proteins are present but are kept inactive at this point because of the inhibitory effect of the Lrg proteins on the Cid PCD effector proteins. The activity of the TA system, by virtue of its inhibitory effect on translation, results in the transition of the cell to a quiescent state (bacteriostasis) that maximizes the energy and resources needed to repair the damage. If the damage is beyond repair, a “point of no return” is reached and the inhibitory effect of the Lrg proteins on Cid is released by an unknown mechanism and cell death ensues. Finally, post-mortem signaling results in the activation of apoptosis-like processes and/or autolysis, including nuclease activation (such as BapE) and DNA fragmentation, membrane alterations, and peptidoglycan hydrolase-mediated cell wall degradation.
Paper: Bacterial Programmed Cell Death: Making Sense of a Paradox. Kenneth W. Bayles. Nat Rev Microbiol. ;12(1):63-69. PMC4422510, F1
Pathway figure: Bacterial Programmed Cell Death: Making Sense of a Paradox
